Organism: Bos taurus
Assembly: Heterotetramer

Components:
1. CACNA1C (UniProt F1N5T3), 1 copy
2. CACNA2D1 (UniProt F1N7F9), 2 copies
3. CACNB2 (Voltage-dependent L-type calcium channel subunit beta-2, UniProt Q9MZL5), 1 copy

Ligands: Calmodulin (P62157); Calcium-binding protein 1 (Q9N1R0); CHEBI:29108
Rhea reactions: RHEA:29671
Evidence: physical interaction evidence used in manual assertion (ECO:0000353); intact:EBI-9684048
References: PMID 34072954, PMID 15111104, PMID 16382099, PMID 16299511

Complex: Cav1.2 voltage-gated calcium channel complex, CACNA2D1-CACNB2 variant
Complex Portal accession: CPX-3193
Also called: Calcium channel, L type, cardiac muscle complex; Cardiac muscle dihydropyridin receptor complex; Cardiac muscle voltage-gated calcium channel complex

Voltage‐gated calcium channel which reacts to membrane depolarization by opening to allow Ca2+ to move down an electrochemical gradient. The L-type, high voltage-activated Cav1.2 channel is responsible for excitation-contraction (E-C) coupling of cardiac and, to some extent, smooth muscle. It relays an excitatory depolarization in the T-tubular membrane to the calcium release channel in the sarcoplasmatic membrane. More specifically, rapid depolarization-induced conformational changes of the complex stimulates calcium efflux from the sarcoplasmatic reticulum through the Ryanodine 2 complex calcium release channel, which subsequently triggers the contractile apparatus until the calcium concentration is reduced again due to re-uptake into the sarcoplasmic reticulum by the Ca2+-ATPase, ATP2A1 (Q0VCY0).

Properties: Total molecular mass of 540 kDa. The complex is comprised of two distinct portions, a heart-shaped body and a 'finger' domain extending from a density at the tip ('nose') of the body domain. The transmembrane regions of the alpha1 subunits all share the canonical voltage-gated ion channel fold, consisting of four homologous repeats, each containing six transmembrane helices (S1-S6), are interwoven in a domain-swapped manner. The four sets of S5 and S6 segments enclose the central pore domain, which is responsible for the selective Ca2+ permeation. The S1-S4 segments in each repeat constitute the voltage sensing domains that undergo conformational shifts in response to membrane potential changes, transmitting the electric signals to pore gating. Beta subunits bind via their guanylate kinase domain to the alpha1 subunit, increasing folding of the channels and protecting the channels from endoplasmic reticulum‐associated proteasomal degradation. The alpha2delta subunit produces an additional increase in current density. Calmodulin binds to the Q motif of CACNA1C and acts as a Ca2+ sensor. Ca(2+)/CaM mediates a negative feedback regulation of the channel. CaBP1 (Q9N1R0) antagonizes the action of calmodulin by binding to the same sites in the C-terminal domain of CACNA1C.

Gene Ontology: voltage-gated calcium channel activity (GO:0005245); L-type voltage-gated calcium channel complex (GO:1990454); calcium ion transmembrane transport (GO:0070588); positive regulation of muscle contraction (GO:0045933); calcium ion binding (GO:0005509)